ydfK
Bacillus subtilis 168, DBTBS 4.1

Genes
Genes Synonyms Direction Genome position Function COG ID
ydfK
- 593407..594096 COG1811R

Operon evidence: Genome analysis
Reference:

Promoters

Binding factor Regulation Location Absolute position Binding seq.(cis-element) Experimental evidence
Mta Positive ND ND ND Baranova NN, et al. (1999): NB
SigA Promoter -41:+4 594120..594164 TCCCTTGACTCTCTACTAACTAGAGGGTTTATTTTTTATGCAGGA Baranova NN, et al. (1999): RO

Terminator

Terminator sequence Absolute position Position from stop codon Free energy [kcal/mol] Downstream of
AGCGGCTCCACAAAGGAGGTTAATATTCTGTTAT
     >>>>     <<<<
593386..593398
9..21
-7.1
ydfK
